The path of carbon in photosynthesis in a tobacco leaf
Metabolic turnover analysis by a combination of in vivo 13C-labelling from 13CO2 and metabolic profiling with CE-MS/MS reveals rate-limiting steps of the C3 photosynthetic pathway in Nicotiana tabacum leaves. Tomohisa Hasunuma, et al. J Exp Bot. 2010 Feb;61(4):1041-1051. PMC2826653, Fig. 1

The path of carbon in photosynthesis in a tobacco leaf. Abbreviations: ADP-Glc, adenosine-5′-diphosphate glucose; BPGA, 1,3-bisphosphoglycerate; DHAP, dihydroxyacetonephosphate; E4P, erythrose-4-phosphate; FBP, fructose-1,6-bisphosphate; F6P, fructose-6-phosphate; GAP, glyceraldehyde-3-phosphate; G1P, glucose-1-phosphate; G6P, glucose-6-phosphate; PEP, phosphoenolpyruvate; PGA, 3-phosphoglycerate; R5P, ribose-5-phosphate; RuBP, ribulose-1,5-bisphosphate; Ru5P, ribulose-5-phosphate; S6P, sucrose-6-phosphate; S7P, sedoheptulose-7-phosphate; SBP, sedoheptulose-1,7-bisphosphate; UDP-Glc, uridine-5′-diphosphate glucose; Xu5P, xylulose-5-phosphate. Numbers in circles denote enzymes as follows: (1) RuBP carboxylase/oxygenase (Rubisco); (2) GAP dehydrogenase; (3) FBP aldolase; (4) fructose-1,6-bisphosphatase (FBPase); (5) SBP aldolase; (6) sedoheptulose-1,7-bisphosphatase (SBPase); (7) phosphoribulokinase; (8) phosphoglucose isomerase (PGI); (9) phosphoglucomutase (PGM); (10) ADP-glucose pyrophosphorylase; (11) sucrose phosphate synthase.
